Possible Homo sapiens genes, matched automatically to the figure's text: CGAS, CDA, TBK1, IRF3

Caption: cGAS synthesizes 2′3′‐cGAMP (cyclic [G(2′,5′)pA(3′,5′)p]) upon engaging with cytosolic DNA from bacteria, viruses, tumor cells or chromatin fragments. 2′3′‐cGAMP and bacterial c‐di‐AMP (bis‐(3′–5′) cyclic diadenylic acid), c‐di‐GMP (bis‐(3′‐5′) cyclic diguanylic acid), and 3′3′‐cGAMP (cyclic [G(3′,5′)pA(3′,5′)p]) activate STING and stimulate its translocation from endoplasmic reticulum (ER) via Golgi apparatus to perinuclear microsomes. Active STING coordinates multiple phosphorylation events involving TBK1 kinase to induce nuclear translocation of IRF3 and TBK1, leading to transcriptional induction of cytokines, including IFNs. ML‐RR‐S2‐CDA (Rp, Rp dithio diastereomer cyclic [A(2′,5′)pA(3′,5′)p), is a synthetic CDN that triggers STING activation for cancer therapy.
Paper: Role of the cGAS–STING pathway in cancer development and oncotherapeutic approaches. Li Teng Khoo, et al. EMBO Rep. 2018 Dec;19(12):e46935. PMC6280650, F1
Pathway figure: Role of the cGAS–STING pathway in cancer development and oncotherapeutic approaches
